A compound

Properties
  Formula: C27H43NO7
  Exact mass: 493.3040
  Mol weight: 493.63

Classification
  Phytochemical compounds > Alkaloids > Alkaloids derived by amination reactions > Steroid alkaloids

This compound is Zygadenine.
KEGG compound C10831

Cross-references
  CAS: 545-45-9
  PubChem: 13014
  ChEBI: 10130
  KNApSAcK: C00002272
  J-GLOBAL: J6.422J
